Pathway figure: Dengue Virus Dysregulates Master Transcription Factors and PI3K/AKT/mTOR Signaling Pathway in Megakaryocytes
Paper: Dengue Virus Dysregulates Master Transcription Factors and PI3K/AKT/mTOR Signaling Pathway in Megakaryocytes. Anismrita Lahon, et al. Front Cell Infect Microbiol. 2021;11:715208. PMC8427595, F7
Automatic matches of the figure's words to Homo sapiens gene names (unchecked): TPO, MTOR, GATA2

Caption: Graphical abstract represents the effect of DENV infection and different inhibitors on megakaryopoiesis.
